Pathway figure: Establishment and interactions in the (pre)metastatic niche
Paper: The Multifaceted Role of Plasminogen in Cancer. Beate Heissig, et al. Int J Mol Sci. 2021 Mar;22(5):2304. PMC7956603, F2

Caption: Establishment and interactions in the (pre)metastatic niche. The lower portion describes the mechanism through which fibrinolytic factors are involved in the cancer cells: autophagy through the Kringle 5 fragment or plasminogen; anoikis due to cell detachment with activation of the extrinsic apoptotic pathway through plasmin cleavage of the Fas ligand by plasmin; metastasis through pericellular plasmin activation via low-density lipoprotein receptor-related protein (LRP1) or uPA receptor (uPAR), alone or in complex with other membrane molecules (such as integrins or galectins); the participation of the senescence-associated secretory phenotype (SASP), including fibrinolytic factors like PAI-1 or PAI-2; the generation of fibrinolytic factor carrying exosomes that ensure the priming of the premetastatic niche in distant organs (such as the lung) with the establishment of the proteolytic niche. GRP78: glucose-regulated protein 78, LC3: microtubule-associated proteins 1A/1B light chain 3B, MMP: matrix metalloproteinase, PAI-1: plasminogen activator inhibitor-1, PAI-2: plasminogen activator inhibitor-2.
